Hemophilia
KEGG disease H00219
Category: Hematologic disease

Hemophilia A and B are X-linked recessive disorders which are the most common hereditary hemorrhagic disorders caused by a deficiency or dysfunction of blood coagulation factor VIII (FVIII) and factor IX (FIX), respectively. Von Willebrand disease is caused by quantitative and/or qualitative defects of von Willebrand factor and inherited in both autosomal dominant and recessive manner.

## Genes
  (HEMA) F8 (coagulation factor VIII)
  (HEMB) F9 (coagulation factor IX)
  (VWD) VWF (von Willebrand factor)
  (VWDP) GP1BA (glycoprotein Ib platelet subunit alpha)

## Pathways
  Complement and coagulation cascades (hsa04610)

## Networks
  Coagulation cascade (nt06514)

## Drugs
  Tranexamic acid
  Freeze-dried human blood-coagulation factor IX
  Valoctocogene roxaparvovec
  Etranacogene dezaparvovec
  Fidanacogene elaparvovec
  Emicizumab
  Concizumab
  Marstacimab
  Fitusiran sodium
  Desmopressin acetate
  Sodium phosphate P 32
  Antihemophilic factor

## Subgroups
  Hemophilia A (HEMA)
  Hemophilia B (HEMB)
  von Willebrand disease (VWD)
  von Willebrand disease, platelet-type

## Classification
  Human diseases in ICD-11 classification > 03 Diseases of the blood or blood-forming organs > Coagulation defects, purpura or other haemorrhagic or related conditions > Coagulation defects > Congenital or constitutional haemorrhagic condition > 3B10  Hereditary factor VIII deficiency
  Human diseases in ICD-11 classification > 03 Diseases of the blood or blood-forming organs > Coagulation defects, purpura or other haemorrhagic or related conditions > Coagulation defects > Congenital or constitutional haemorrhagic condition > 3B11  Hereditary factor IX deficiency
  Human diseases in ICD-11 classification > 03 Diseases of the blood or blood-forming organs > Coagulation defects, purpura or other haemorrhagic or related conditions > Coagulation defects > Congenital or constitutional haemorrhagic condition > 3B12  Von Willebrand disease
  Pathway-based classification of diseases > Immune system > nt06514  Coagulation cascade

## Cross-references
  ICD-11: 3B10.0 3B11.0 3B12
  MeSH: D006467 D002836
  OMIM: 306700 306900

## References
  Lee JW. Von Willebrand disease, hemophilia A and B, and other factor deficiencies. Int Anesthesiol Clin 42:59-76 (2004) doi:10.1097/00004311-200404230-00007
  Franchini M. Advances in the diagnosis and management of von Willebrand disease. Hematology 11:219-25 (2006) doi:10.1080/10245330600841311
  Peyvandi F et al. Genetic diagnosis of haemophilia and other inherited bleeding disorders. Haemophilia 12 Suppl 3:82-9 (2006) doi:10.1111/j.1365-2516.2006.01263.x
  Gitschier J et al. Genetic mapping and diagnosis of haemophilia A achieved through a BclI polymorphism in the factor VIII gene. Nature 314:738-40 (1985) PMID:2986011 [HEMA]
  Chen SH et al. An intragenic deletion of the factor IX gene in a family with hemophilia B. J Clin Invest 76:2161-4 (1985) PMID:3001143 [HEMB]
